Determination of heart left/right asymmetry enabled by dnah9 Drer
GO-CAM causal activity model. Organism: Danio rerio.

Activities:
1. activity of dnah9 [PMID 35050399]
   is causally upstream of or within determination of heart left/right asymmetry [PMID 35050399]

Gene products: dnah9